LNX1: innate immunity interactions
Curated in InnateDB. Organism: Homo sapiens.

APP physically associates with LNX1 (physical association). protein array, PMID 21832049